vcp (ZFIN:ZDB-GENE-030131-5408)
GO-CAM causal activity model. Organism: Danio rerio.

Annotated activities:
- vcp acts causally upstream of or within regulation of autophagy [mutant phenotype: PMID 30010465]
- vcp acts causally upstream of or within locomotory behavior [mutant phenotype: PMID 25866181]
- vcp acts causally upstream of or within chordate embryonic development [mutant phenotype: PMID 22549779]
- vcp acts causally upstream of or within regulation of proteasomal ubiquitin-dependent protein catabolic process [mutant phenotype: PMID 30010465]
- vcp acts causally upstream of or within regulation of ubiquitin-dependent protein catabolic process [mutant phenotype: PMID 22549779]